MNXR196935: reaction in the MetaNetX namespace

Reaction: acetyl-CoA (MNXM1104266) + 3 malonyl-CoA (MNXM1106093) + 6 H(+) (MNXM1) + 4 NADPH (MNXM738702) = 3 CO2 (MNXM13) + 2-oxooctanoate (MNXM15920) + 4 NADP(+) (MNXM5) + 4 CoA (MNXM727276) + H2O (WATER)
Mass and charge balanced.
Compounds:
- acetyl-CoA (MNXM1104266; chebi:57288), C23H34N7O17P3S, charge -4, SMILES CC(=O)SCCNC(=O)CCNC(=O)[C@H](O)C(C)(C)COP(=O)([O-])OP(=O)([O-])OC[C@H]1O[C@@H](N2C=NC3=C2N=CN=C3N)[C@H](O)[C@@H]1OP(=O)([O-])[O-]
- malonyl-CoA (MNXM1106093; chebi:57384), C24H33N7O19P3S, charge -5, SMILES CC(C)(COP(=O)([O-])OP(=O)([O-])OC[C@H]1O[C@@H](N2C=NC3=C2N=CN=C3N)[C@H](O)[C@@H]1OP(=O)([O-])[O-])[C@@H](O)C(=O)NCCC(=O)NCCSC(=O)CC(=O)[O-]
- H(+) (MNXM1; mnx:PROTON), H, charge 1, SMILES [H+]
- NADPH (MNXM738702; chebi:57783), C21H26N7O17P3, charge -4, SMILES NC(=O)C1=CN([C@@H]2O[C@H](COP(=O)([O-])OP(=O)([O-])OC[C@H]3O[C@@H](N4C=NC5=C4N=CN=C5N)[C@H](OP(=O)([O-])[O-])[C@@H]3O)[C@@H](O)[C@H]2O)C=CC1
- CO2 (MNXM13; chebi:16526), CO2, charge 0, SMILES O=C=O
- 2-oxooctanoate (MNXM15920; chebi:176689), C8H13O3, charge -1, SMILES CCCCCCC(=O)C(=O)[O-]
- NADP(+) (MNXM5; chebi:58349), C21H25N7O17P3, charge -3, SMILES NC(=O)C1=CC=C[N+]([C@@H]2O[C@H](COP(=O)([O-])OP(=O)([O-])OC[C@H]3O[C@@H](N4C=NC5=C4N=CN=C5N)[C@H](OP(=O)([O-])[O-])[C@@H]3O)[C@@H](O)[C@H]2O)=C1
- CoA (MNXM727276; chebi:57287), C21H32N7O16P3S, charge -4, SMILES CC(C)(COP(=O)([O-])OP(=O)([O-])OC[C@H]1O[C@@H](N2C=NC3=C2N=CN=C3N)[C@H](O)[C@@H]1OP(=O)([O-])[O-])[C@@H](O)C(=O)NCCC(=O)NCCS
- H2O (WATER; mnx:WATER), H2O, charge 0, SMILES [H]O[H]
EC numbers: 2.3.1

The same reaction in each source database:
- MetaCyc RXN-16672: acetyl-CoA + 3 malonyl-CoA + 4 NADPH + 6 H+ => 2-oxooctanoate + 4 coenzyme A + 3 CO2 + H2O + 4 NADP+
